Regulon: TunR regulon
Species: Desulfovibrio desulfuricans subsp. desulfuricans str. ATCC 27774
Database: RegPrecise 3
Biological process: Tungsten homeostasis; Molybdenum homeostasis
Effector: Molybdate; Tungsten
Regulator family: TunR
Regulator locus tag: Ddes_0167
Regulog: TunR - Desulfovibrionales
Regulator type: Transcription factor
Regulation mode: activator
Size: 7 genes in 4 operons
Method: comparative genomics reconstruction; positions are relative to the first gene's start codon

Regulated operons:
Operon Ddes_0089
  Site: TATTCACGATTATTATAAAAACCGTGAACA at -100 (score 5)
  Ddes_0089: TSUP family transporter
Operon phsA-phsB
  Site: TGTTCACGAAAATGAAAAATAGCGTGTAAA at -399 (score 4.3)
  phsA (Ddes_1667): molybdopterin oxidoreductase
  phsB (Ddes_1666): Anaerobic dimethyl sulfoxide reductase chain B (EC 1.8.99.-)
Operon TunR
  Site: AGATCACGATTTACATAAAAAGCGTGAACA at -85 (score 5)
  TunR (Ddes_0167): XerD family transcriptional regulator
Operon modA-modB-modC
  Site: TGTTCACGCTTTTTATGTAAATCGTGATCT at -100 (score 5)
  modA (Ddes_0168): Molybdenum ABC transporter, periplasmic molybdenum-binding protein ModA (TC 3.A.1.8.1)
  modB (Ddes_0169): Molybdenum transport system permease protein ModB (TC 3.A.1.8.1)
  modC (Ddes_0170): Molybdenum transport ATP-binding protein ModC (TC 3.A.1.8.1)
